Curated chemical-gene interactions, Comparative Toxicogenomics Database (part 2 of 4)
Organism: Rattus norvegicus

- chrysin inhibits the reaction [the compound results in increased expression of IL1B protein] (PMID 37263553)
- Cilostazol inhibits the reaction [the compound results in increased expression of IL1B mRNA] (PMID 32456565)
- crocin inhibits the reaction [the compound results in increased expression of IL1B protein] (PMID 23488790)
- herbacetin inhibits the reaction [the compound results in increased expression of IL1B protein] (PMID 36198566)
- naringin inhibits the reaction [the compound results in increased expression of IL1B mRNA] (PMID 33992719)
- Nitroarginine inhibits the reaction [Simvastatin inhibits the reaction [the compound results in increased expression of IL1B protein]] (PMID 35762198)
- O-1602 compound inhibits the reaction [the compound results in increased expression of IL1B protein] (PMID 32615180)
- Pentoxifylline inhibits the reaction [the compound results in increased expression of IL1B protein] (PMID 23695977)
- Plant Extracts inhibits the reaction [the compound results in increased expression of IL1B protein] (PMID 25451569)
- Rolipram inhibits the reaction [the compound results in increased expression of IL1B mRNA] (PMID 18710439)
- Simvastatin inhibits the reaction [the compound results in increased expression of IL1B protein] (PMID 20126887, 35762198)
- naringin inhibits the reaction [the compound results in increased expression of IL1R1 mRNA] (PMID 33992719)
- allyl sulfide inhibits the reaction [the compound results in increased secretion of IL6 protein] (PMID 31779506)
- Berberine inhibits the reaction [the compound results in increased expression of IL6 protein] (PMID 37955270)
- chrysin inhibits the reaction [the compound results in increased expression of IL6 protein] (PMID 37263553)
- Cilostazol inhibits the reaction [the compound results in increased expression of IL6 mRNA] (PMID 32456565)
- crocin inhibits the reaction [the compound results in increased expression of IL6 protein] (PMID 23488790)
- Curcumin inhibits the reaction [the compound results in increased expression of IL6 protein] (PMID 37955270)
- herbacetin inhibits the reaction [the compound results in increased expression of IL6 protein] (PMID 36198566)
- O-1602 compound inhibits the reaction [the compound results in increased expression of IL6 protein] (PMID 32615180)
- Pentoxifylline inhibits the reaction [the compound results in increased expression of IL6 protein] (PMID 23695977)
- Quercetin inhibits the reaction [the compound results in increased expression of IL6 protein] (PMID 34748891, 35906875)
- Rutin inhibits the reaction [the compound results in increased expression of IL6 protein] (PMID 25753322)
- Silymarin inhibits the reaction [the compound results in increased expression of IL6 protein] (PMID 23488790)
- Simvastatin inhibits the reaction [the compound results in increased expression of IL6 protein] (PMID 20126887)
- Quercetin inhibits the reaction [the compound results in decreased expression of KEAP1 mRNA] (PMID 37419146)
- the compound results in decreased expression of and results in increased phosphorylation of LATS1 protein (PMID 36154502)
- Melatonin inhibits the reaction [the compound results in decreased expression of and results in increased phosphorylation of LATS1 protein] (PMID 36154502)
- herbacetin inhibits the reaction [the compound results in increased expression of LCN2 protein] (PMID 36198566)
- Cilostazol inhibits the reaction [the compound results in increased expression of LHB protein] (PMID 32456565)
- Melatonin inhibits the reaction [the compound results in increased expression of LHB protein] (PMID 36154502)
- sacubitril and valsartan sodium hydrate drug combination inhibits the reaction [the compound results in decreased secretion of LHB protein] (PMID 32197949)
- Valsartan inhibits the reaction [the compound results in decreased secretion of LHB protein] (PMID 32197949)
- the compound results in increased phosphorylation of and results in increased activity of MAPK1 protein (PMID 15733095, 17110531, 17409261)
- NGF protein affects the reaction [the compound results in increased phosphorylation of and results in increased activity of MAPK1 protein] (PMID 19996110)
- chrysin inhibits the reaction [the compound results in increased expression of MAPK14 protein] (PMID 37263553)
- the compound results in increased phosphorylation of and results in increased activity of MAPK3 protein (PMID 15733095, 17110531, 17409261)
- NGF protein affects the reaction [the compound results in increased phosphorylation of and results in increased activity of MAPK3 protein] (PMID 19996110)
- the compound results in increased phosphorylation of and results in increased activity of MAPK7 protein (PMID 17110531)
- the compound results in increased phosphorylation of and results in increased activity of MAPK8 protein (PMID 19996110)
- NGF protein affects the reaction [the compound results in increased phosphorylation of and results in increased activity of MAPK8 protein] (PMID 19996110)
- the compound results in increased phosphorylation of and results in increased activity of MAPK9 protein (PMID 19996110)
- NGF protein affects the reaction [the compound results in increased phosphorylation of and results in increased activity of MAPK9 protein] (PMID 19996110)
- the compound affects the localization of and affects the expression of MIF protein (PMID 19066630)
- coenzyme Q10 inhibits the reaction [the compound results in decreased expression of MKI67 protein] (PMID 39209270)
- Melatonin inhibits the reaction [the compound results in decreased expression of MKI67 protein] (PMID 36154502)
- Anthocyanins inhibits the reaction [the compound results in increased activity of MPO protein] (PMID 25451569)
- Hemin inhibits the reaction [the compound results in increased activity of MPO protein] (PMID 17979934)
- Plant Extracts inhibits the reaction [the compound results in increased activity of MPO protein] (PMID 25451569)
- Quercetin inhibits the reaction [the compound results in increased activity of MPO protein] (PMID 34748891, 35906875)
- Rolipram inhibits the reaction [the compound results in increased activity of MPO protein] (PMID 18710439)
- [astaxanthine co-treated with the compound] results in increased expression of NFE2L2 protein (PMID 20038455)
- Cilostazol inhibits the reaction [the compound results in decreased expression of NFE2L2 mRNA] (PMID 32456565)
- Melatonin inhibits the reaction [the compound results in decreased expression of NFE2L2 protein] (PMID 20433640)
- Quercetin inhibits the reaction [the compound results in increased expression of NFE2L2 mRNA] (PMID 37419146)
- [Rutin co-treated with Chitosan] inhibits the reaction [the compound results in decreased expression of NFE2L2 mRNA] (PMID 38211767)
- O-1602 compound inhibits the reaction [the compound results in increased expression of NGF protein] (PMID 32615180)
- rofecoxib inhibits the reaction [the compound results in increased expression of NGF protein] (PMID 16879691)
- Nitroarginine inhibits the reaction [Simvastatin inhibits the reaction [the compound results in increased expression of NLRP3 protein]] (PMID 35762198)
- Simvastatin inhibits the reaction [the compound results in increased expression of NLRP3 protein] (PMID 35762198)
- allyl sulfide inhibits the reaction [the compound results in decreased expression of NOS1 protein] (PMID 31779506)
- Quercetin inhibits the reaction [the compound results in increased expression of NOS1 protein] (PMID 35906875)
- allyl sulfide inhibits the reaction [the compound results in decreased expression of NOS2 protein] (PMID 31779506)
- Bilirubin inhibits the reaction [the compound results in increased expression of NOS2 mRNA] (PMID 18206168)
- Bilirubin inhibits the reaction [the compound results in increased expression of NOS2 protein] (PMID 18206168)
- chrysin inhibits the reaction [the compound results in increased expression of NOS2 protein] (PMID 37263553)
- ginkgolide B inhibits the reaction [the compound results in increased activity of NOS2 protein] (PMID 9006340)
- herbacetin inhibits the reaction [the compound results in increased expression of NOS2 protein] (PMID 36198566)
- N-((3-(aminomethyl)phenyl)methyl)ethanimidamide inhibits the reaction [the compound results in increased activity of NOS2 protein] (PMID 18296739)
- pimagedine inhibits the reaction [the compound results in increased activity of NOS2 protein] (PMID 15821589)
- rofecoxib inhibits the reaction [the compound results in increased expression of NOS2 protein] (PMID 16879691)
- Rolipram inhibits the reaction [the compound results in increased expression of NOS2 mRNA] (PMID 18710439)
- Rolipram inhibits the reaction [the compound results in increased expression of NOS2 protein] (PMID 18710439)
- Rutin inhibits the reaction [the compound results in increased expression of NOS2 protein] (PMID 25753322)
- sacubitril and valsartan sodium hydrate drug combination inhibits the reaction [the compound results in increased expression of NOS2 protein] (PMID 32197949)
- Valsartan inhibits the reaction [the compound results in increased expression of NOS2 protein] (PMID 32197949)
- Nitroarginine inhibits the reaction [Simvastatin inhibits the reaction [the compound results in decreased expression of NOS3 protein]] (PMID 35762198)
- Simvastatin inhibits the reaction [the compound results in decreased expression of NOS3 protein] (PMID 35762198)
- [astaxanthine co-treated with the compound] results in increased expression of NQO1 protein (PMID 20038455)
- Melatonin inhibits the reaction [the compound results in decreased expression of NQO1 protein] (PMID 20433640)
- sacubitril and valsartan sodium hydrate drug combination inhibits the reaction [the compound results in decreased expression of NQO1 protein] (PMID 32197949)
- Valsartan inhibits the reaction [the compound results in decreased expression of NQO1 protein] (PMID 32197949)
- the compound results in increased phosphorylation of and results in increased expression of NTRK1 protein (PMID 12412144)
- the compound results in increased phosphorylation of and results in increased expression of NTRK2 protein (PMID 12412144)
- O-1602 compound inhibits the reaction [the compound results in increased expression of OCLN protein] (PMID 32615180)
- GR 82334 inhibits the reaction [the compound results in increased expression of P2RX3 protein] (PMID 23666265)
- Suramin inhibits the reaction [the compound results in increased expression of P2RX3 protein] (PMID 23666265)
- chrysin inhibits the reaction [the compound results in increased expression of PARP1 protein] (PMID 37263553)
- Plant Extracts inhibits the reaction [the compound results in decreased expression of PPARG mRNA] (PMID 25446862)
- Botulinum Toxins, Type A inhibits the reaction [the compound results in increased expression of PTGER4 protein] (PMID 18514386)
- Botulinum Toxins, Type A inhibits the reaction [the compound results in increased expression of PTGS2 protein] (PMID 18514386)
- crocin inhibits the reaction [the compound results in increased expression of PTGS2 protein] (PMID 23488790)
- herbacetin inhibits the reaction [the compound results in increased expression of PTGS2 protein] (PMID 36198566)
- parthenolide inhibits the reaction [the compound results in increased expression of PTGS2 protein] (PMID 19303104)
- Quercetin inhibits the reaction [the compound results in increased expression of PTGS2 mRNA] (PMID 37419146)
- Rutin inhibits the reaction [the compound results in increased expression of PTGS2 protein] (PMID 25753322)
- Silymarin inhibits the reaction [the compound results in increased expression of PTGS2 protein] (PMID 23488790)
- Anthocyanins inhibits the reaction [the compound results in increased activity of RELA protein] (PMID 25451569)
- Melatonin inhibits the reaction [the compound results in increased expression of RELA protein] (PMID 20433640)
- parthenolide inhibits the reaction [the compound results in increased expression of RELA protein modified form] (PMID 19303104)
- Plant Extracts inhibits the reaction [the compound results in increased activity of RELA protein] (PMID 25451569)
- Quercetin inhibits the reaction [the compound results in increased expression of RELA mRNA] (PMID 37419146)
- sacubitril and valsartan sodium hydrate drug combination inhibits the reaction [the compound results in increased phosphorylation of RELA protein] (PMID 32197949)
- Valsartan inhibits the reaction [the compound results in increased phosphorylation of RELA protein] (PMID 32197949)
- O-1602 compound inhibits the reaction [the compound results in increased expression of SLC18A3 protein] (PMID 32615180)
- O-1602 compound inhibits the reaction [the compound results in increased expression of SLC22A3 protein] (PMID 32615180)
- Carnitine inhibits the reaction [the compound results in decreased expression of SLC22A5 mRNA] (PMID 22701146)
- Carnitine inhibits the reaction [the compound results in decreased expression of SLC22A5 protein] (PMID 22701146)
- allyl sulfide inhibits the reaction [the compound results in decreased activity of SOD1 protein] (PMID 31779506)
- Quercetin inhibits the reaction [the compound results in decreased activity of SOD1 protein] (PMID 35906875)
- Plant Extracts inhibits the reaction [the compound results in decreased activity of SORD protein] (PMID 25446862)
- [Rutin co-treated with Chitosan] inhibits the reaction [the compound results in decreased expression of STAR mRNA] (PMID 38211767)
- chrysin inhibits the reaction [the compound results in increased phosphorylation of STAT3 protein] (PMID 37263553)
- Botulinum Toxins, Type A inhibits the reaction [the compound results in increased secretion of TAC1 protein] (PMID 18184328)
- GR 82334 inhibits the reaction [the compound results in increased expression of TACR1 protein] (PMID 23666265)
- Suramin inhibits the reaction [the compound results in increased expression of TACR1 protein] (PMID 23666265)
- Quercetin inhibits the reaction [the compound results in increased activity of TDO2 protein] (PMID 35906875)
- the compound results in increased expression of and results in increased activity of TGFB1 protein (PMID 19691848)
- naringin inhibits the reaction [the compound results in increased expression of TGFB1 mRNA] (PMID 33992719)
- Axitinib inhibits the reaction [the compound results in increased expression of THBS1 protein] (PMID 18202011)
- Anthocyanins inhibits the reaction [the compound results in decreased expression of TJP1 protein] (PMID 25451569)
- Plant Extracts inhibits the reaction [the compound results in decreased expression of TJP1 protein] (PMID 25451569)
- allyl sulfide inhibits the reaction [the compound results in increased secretion of TNF protein] (PMID 31779506)
- Anthocyanins inhibits the reaction [the compound results in increased expression of TNF protein] (PMID 25451569)
- Berberine inhibits the reaction [the compound results in increased expression of TNF protein] (PMID 37955270)
- chrysin inhibits the reaction [the compound results in increased expression of TNF protein] (PMID 37263553)
- Cilostazol inhibits the reaction [the compound results in increased expression of TNF mRNA] (PMID 32456565)
- crocin inhibits the reaction [the compound results in increased expression of TNF protein] (PMID 23488790)
- Curcumin inhibits the reaction [the compound results in increased expression of TNF protein] (PMID 19413659, 37955270)
- herbacetin inhibits the reaction [the compound results in increased expression of TNF protein] (PMID 36198566)
- Nitroarginine inhibits the reaction [Simvastatin inhibits the reaction [the compound results in increased expression of TNF protein]] (PMID 35762198)
- O-1602 compound inhibits the reaction [the compound results in increased expression of TNF protein] (PMID 32615180)
- Pentoxifylline inhibits the reaction [the compound results in increased expression of TNF protein] (PMID 23695977)
- Plant Extracts inhibits the reaction [the compound results in increased expression of TNF protein] (PMID 25451569)
- Quercetin inhibits the reaction [the compound results in increased expression of TNF protein] (PMID 37419146)
- Rolipram inhibits the reaction [the compound results in increased expression of TNF mRNA] (PMID 18710439)
- Rutin inhibits the reaction [the compound results in increased expression of TNF protein] (PMID 25753322)
- Simvastatin inhibits the reaction [the compound results in increased expression of TNF protein] (PMID 20126887, 35762198)
- thymoquinone inhibits the reaction [the compound results in increased expression of TNF protein] (PMID 20957680)
- Nitroarginine inhibits the reaction [Simvastatin inhibits the reaction [the compound results in increased expression of TNNI3 protein]] (PMID 35762198)
- Simvastatin inhibits the reaction [the compound results in increased expression of TNNI3 protein] (PMID 35762198)
- astaxanthine inhibits the reaction [the compound results in increased expression of TP53 protein] (PMID 20038455)
- chlorophyllin inhibits the reaction [the compound results in increased mutagenesis of TP53 exon] (PMID 19227835)
- Curcumin inhibits the reaction [the compound results in increased mutagenesis of TP53 exon] (PMID 19227835)
- sacubitril and valsartan sodium hydrate drug combination inhibits the reaction [the compound results in increased expression of TP53 mRNA] (PMID 32197949)
- Valsartan inhibits the reaction [the compound results in increased expression of TP53 mRNA] (PMID 32197949)
- [2-(1,3-dimethyl-2,6-dioxo-1,2,3,6-tetrahydro-7H-purin-7-yl)-N-(4-isopropylphenyl)acetamide binds to and results in decreased activity of TRPA1 protein] which results in decreased susceptibility to the compound (PMID 23523557)
- sacubitril and valsartan sodium hydrate drug combination inhibits the reaction [the compound results in decreased expression of TUG1 mRNA] (PMID 32197949)
- Valsartan inhibits the reaction [the compound results in decreased expression of TUG1 mRNA] (PMID 32197949)
- O-1602 compound inhibits the reaction [the compound results in decreased expression of UMOD protein] (PMID 32615180)
- Mesna inhibits the reaction [the compound results in decreased expression of UPK1A mRNA] (PMID 20186394)
- Mesna inhibits the reaction [the compound results in decreased expression of UPK1B mRNA] (PMID 20186394)
- Mesna inhibits the reaction [the compound results in decreased expression of UPK2 mRNA] (PMID 20186394)
- Mesna inhibits the reaction [the compound results in decreased expression of UPK2 protein] (PMID 20186394)
- Mesna inhibits the reaction [the compound results in decreased expression of UPK3A mRNA] (PMID 20186394)
- Mesna inhibits the reaction [the compound results in decreased expression of UPK3A protein] (PMID 20186394)
- coenzyme Q10 inhibits the reaction [the compound results in decreased expression of WNT3A protein] (PMID 39209270)
- Rutin inhibits the reaction [the compound results in increased activity of XDH protein] (PMID 25753322)
- the compound results in decreased expression of and results in increased phosphorylation of YAP1 protein (PMID 36154502)
- Melatonin inhibits the reaction [the compound results in decreased expression of and results in increased phosphorylation of YAP1 protein] (PMID 36154502)

Effects on cell and tissue processes:
- crocin inhibits the reaction [the compound results in increased acid phosphatase activity], in Liver (PMID 23488790)
- crocin inhibits the reaction [the compound results in increased acid phosphatase activity], in Spleen (PMID 23488790)
- the compound results in increased acid phosphatase activity, in Liver (PMID 23488790)
- the compound results in increased acid phosphatase activity, in Spleen (PMID 23488790)
- Silymarin inhibits the reaction [the compound results in increased acid phosphatase activity], in Liver (PMID 23488790)
- Silymarin inhibits the reaction [the compound results in increased acid phosphatase activity], in Spleen (PMID 23488790)
- the compound results in decreased alkaline phosphatase activity, in Liver (PMID 33992719)
- the compound results in increased alkaline phosphatase activity, in Serum (PMID 33992719, 34748891)
- naringin inhibits the reaction [the compound results in decreased alkaline phosphatase activity], in Liver (PMID 33992719)
- naringin inhibits the reaction [the compound results in increased alkaline phosphatase activity], in Serum (PMID 33992719)
- Quercetin inhibits the reaction [the compound results in increased alkaline phosphatase activity], in Serum (PMID 34748891)
- the compound results in decreased antioxidant activity, in Serum (PMID 37419146)
- the compound results in decreased antioxidant activity, in Testis (PMID 38211767)
- Quercetin inhibits the reaction [the compound results in decreased antioxidant activity], in Serum (PMID 37419146)
- coenzyme Q10 inhibits the reaction [the compound results in increased apoptotic chromosome condensation], in Hippocampus (PMID 39209270)
- the compound results in increased apoptotic chromosome condensation, in Hippocampus (PMID 39209270)
- the compound results in increased apoptotic DNA fragmentation, in Thymus Gland (PMID 10393266)
- [CYP2B6 protein results in increased activity of the compound] which results in increased apoptotic DNA fragmentation, in Neuroglia, Cell Line, Tumor (PMID 11723234)
- cetrorelix inhibits the reaction [the compound results in increased apoptotic process], in Granulosa Cells (PMID 20417958)
- the compound results in increased apoptotic process, in Granulosa Cells (PMID 17434952, 20417958)
- the compound results in increased apoptotic process, in Seminiferous Tubules, Spermatogonia (PMID 9166702)
- the compound results in increased apoptotic process, in Seminiferous Tubules, Spermatocytes (PMID 9166702)
- the compound results in increased apoptotic process (PMID 21315284)
- the compound results in increased apoptotic process, in Thymus Gland (PMID 10393266)
- the compound results in increased apoptotic process, in Neuroglia, Cell Line, Tumor (PMID 18202011)
- the compound results in increased apoptotic process, in Urothelium (PMID 18339125)
- the compound results in increased apoptotic process, in Liver (PMID 25779342)
- the compound results in increased apoptotic process, in Ovarian Follicle, Granulosa Cells (PMID 36154502)
- [CYP2B6 protein results in increased activity of the compound] which results in increased apoptotic process, in Neuroglia, Cell Line, Tumor (PMID 11723234)
- [[CYP2B6 protein results in increased activity of the compound] which results in increased apoptotic process] which results in increased activity of CASP8 protein, in Neuroglia, Cell Line, Tumor (PMID 11723234)
- [[CYP2B6 protein results in increased activity of the compound] which results in increased apoptotic process] which results in increased activity of CASP9 protein, in Neuroglia, Cell Line, Tumor (PMID 11723234)
- [[CYP2B6 protein results in increased activity of the compound] which results in increased apoptotic process] which results in increased cleavage of CASP3 protein, in Neuroglia, Cell Line, Tumor (PMID 11723234)
- [[CYP2B6 protein results in increased activity of the compound] which results in increased apoptotic process] which results in increased cleavage of PARP1 protein, in Neuroglia, Cell Line, Tumor (PMID 11723234)
- Melatonin inhibits the reaction [the compound results in increased apoptotic process], in Urothelium (PMID 18339125)
- Melatonin inhibits the reaction [the compound results in increased apoptotic process], in Ovarian Follicle, Granulosa Cells (PMID 36154502)
- Vitamin E inhibits the reaction [the compound results in increased apoptotic process], in Liver (PMID 25779342)
- Cilostazol inhibits the reaction [[the compound affects cAMP metabolic process] which results in decreased abundance of Cyclic AMP], in Ovary (PMID 32456565)

Compound: Cyclophosphamide (MeSH D003520)
